Szappanos2011_GeneticInteractionNetwork_YeastMetabolism (BioModels MODEL1107190000): Fatty Acid Degradation
Organism: Saccharomyces cerevisiae
42 reactions and 7 genes.

reaction | equation | compartment | EC | gene rule | PMID
acetyl CoA C acetyltransferase octanoyl CoA peroxisomal | 3 Oxodecanoyl CoA + CoA → Acetyl CoA + Octanoyl CoA n C80CoA | peroxisome | 2.3.1.16 | POT1 [YIL160C] | -
fatty acid oxidation octanoyl CoA peroxisomal | 3 CoA + 3 H2O + 3 NAD+ + 3 O2 + Octanoyl CoA n C80CoA → 4 Acetyl CoA + 3 H + 3 Hydrogen peroxide + 3 Nicotinamide adenine dinucleotide reduced | peroxisome | - | FOX2 [YKR009C] and POT1 [YIL160C] and POX1 [YGL205W] | -
peroxisomal acyl CoA thioesterase | H2O + Octanoyl CoA n C80CoA → CoA + H + octanoate n C80 | peroxisome | - | TES1 [YJR019C] | -
acetyl CoA C acyltransferase decanoyl CoA peroxisomal | 3 Oxododecanoyl CoA + CoA → Acetyl CoA + Decanoyl CoA n C100CoA | peroxisome | 2.3.1.16 | POT1 [YIL160C] | -
acyl CoA oxidase decanoyl CoA peroxisomal | Decanoyl CoA n C100CoA + O2 → trans Dec 2 enoyl CoA + Hydrogen peroxide | peroxisome | 1.3.3.6 | POX1 [YGL205W] | -
3 hydroxyacyl CoA dehydratase 3 hydroxydecanoyl CoA peroxisomal | S 3 Hydroxydecanoyl CoA ⇌ trans Dec 2 enoyl CoA + H2O | peroxisome | 4.2.1.17 | FOX2 [YKR009C] | -
peroxisomal acyl CoA thioesterase | Decanoyl CoA n C100CoA + H2O → CoA + Decanoate n C100 + H | peroxisome | 3.1.2.2 | TES1 [YJR019C] | -
acetyl CoA C acetyltransferase dodecanoyl peroxisomal | 3 Oxotetradecanoyl CoA + CoA → Acetyl CoA + Dodecanoyl CoA n C120CoA | peroxisome | 2.3.1.16 | POT1 [YIL160C] | -
acyl CoA oxidase dodecanoyl CoA peroxisomal | Dodecanoyl CoA n C120CoA + O2 → trans Dodec 2 enoyl CoA + Hydrogen peroxide | peroxisome | 1.3.3.6 | POX1 [YGL205W] | -
3 hydroxyacyl CoA dehydratase 3 hydroxydodecanoyl CoA peroxisomal | S 3 Hydroxydodecanoyl CoA ⇌ trans Dodec 2 enoyl CoA + H2O | peroxisome | 4.2.1.17 | FOX2 [YKR009C] | -
peroxisomal acyl CoA thioesterase | Dodecanoyl CoA n C120CoA + H2O → CoA + Dodecanoate n C120 + H | peroxisome | 3.1.2.2 | TES1 [YJR019C] | -
acetyl CoA acyltransferase tetradecanoyl CoA peroxisomal | 3 Oxohexadecanoyl CoA + CoA → Acetyl CoA + Tetradecanoyl CoA n C140CoA | peroxisome | 2.3.1.16 | POT1 [YIL160C] | -
acyl CpA oxidase tetradecanoyl CoA peroxisomal | O2 + Tetradecanoyl CoA n C140CoA → Hydrogen peroxide + trans Tetradec 2 enoyl CoA | peroxisome | 1.3.3.6 | POX1 [YGL205W] | -
3 hydroxyacyl CoA dehydratase 3 hydroxytetradecanoyl CoA peroxisomal | S 3 Hydroxytetradecanoyl CoA ⇌ H2O + trans Tetradec 2 enoyl CoA | peroxisome | 4.2.1.17 | FOX2 [YKR009C] | -
peroxisomal acyl CoA thioesterase | H2O + Tetradecanoyl CoA n C140CoA → CoA + H + tetradecanoate n C140 | peroxisome | 3.1.2.2 | TES1 [YJR019C] | -
acetyl CoA acyltransferase hexadecanoyl CoA peroxisomal | 3 Oxooctadecanoyl CoA + CoA → Acetyl CoA + Palmitoyl CoA n C160CoA | peroxisome | 2.3.1.16 | POT1 [YIL160C] | -
acyl CoA oxidase hexadecanoyl CoA peroxisomal | O2 + Palmitoyl CoA n C160CoA → Hydrogen peroxide + trans Hexadec 2 enoyl CoA | peroxisome | 1.3.3.6 | POX1 [YGL205W] | -
3 hydroxyacyl CoA dehydratase 3 hydroxyhexadecanoyl CoA peroxisomal | S 3 Hydroxyhexadecanoyl CoA ⇌ H2O + trans Hexadec 2 enoyl CoA | peroxisome | 4.2.1.17 | FOX2 [YKR009C] | -
peroxisomal acyl CoA thioesterase | H2O + Palmitoyl CoA n C160CoA → CoA + H + Hexadecanoate n C160 | peroxisome | 3.1.2.2, 3.1.2.22 | TES1 [YJR019C] | -
acyl CoA oxidase hexacanoyl CoA peroxisomal | Hexacosanoyl CoA n C260CoA + O2 → Hydrogen peroxide + trans Hexacos 2 enoyl CoA | peroxisome | 1.3.3.6 | POX1 [YGL205W] | -
3 hydroxyacyl CoA dehydratase 3 hydroxyhexacosyl CoA peroxisomal | H2O + trans Hexacos 2 enoyl CoA ⇌ S 3 Hydroxyhexacosyl CoA | peroxisome | 4.2.1.17 | FOX2 [YKR009C] | -
3 hydroxyacyl CoA dehydrogenase 3 oxohexacosyl CoA peroxisomal | S 3 Hydroxyhexacosyl CoA + NAD+ ⇌ 3 Oxohexacosyl CoA + H + Nicotinamide adenine dinucleotide reduced | peroxisome | 1.1.1.35 | FOX2 [YKR009C] | -
acetyl CoA acyltransferase tetracosanoyl CoA peroxisomal | 3 Oxohexacosyl CoA + CoA → Acetyl CoA + tetracosanoyl CoA n C240CoA | peroxisome | 2.3.1.16 | POT1 [YIL160C] | -
fatty acid oxidation tetradecansoyl CoA peroxisomal | 3 CoA + 3 H2O + 3 NAD+ + 3 O2 + tetracosanoyl CoA n C240CoA → 3 Acetyl CoA + 3 H + 3 Hydrogen peroxide + 3 Nicotinamide adenine dinucleotide reduced + Stearoyl CoA n C180CoA | peroxisome | - | FOX2 [YKR009C] and POT1 [YIL160C] and POX1 [YGL205W] | -
acyl CoA oxidase octadecanoyl CoA peroxisomal | O2 + Stearoyl CoA n C180CoA → Hydrogen peroxide + trans Octadec 2 enoyl CoA | peroxisome | 1.3.3.6 | POX1 [YGL205W] | -
3 hydroxyacyl CoA dehydratase 3 hydroxyoctadecanoyl CoA peroxisomal | S 3 Hydroxyoctadecanoyl CoA ⇌ H2O + trans Octadec 2 enoyl CoA | peroxisome | 4.2.1.17 | FOX2 [YKR009C] | -
peroxisomal acyl CoA thioesterase | H2O + Stearoyl CoA n C180CoA → CoA + H + octadecanoate n C180 | peroxisome | 3.1.2.2 | TES1 [YJR019C] | -
peroxisomal acyl CoA thioesterase | H2O + tetracosanoyl CoA n C240CoA → CoA + H + tetracosanoate n C240 | peroxisome | - | TES1 [YJR019C] | -
fatty acid oxidation | 6 CoA + 6 H2O + 6 NAD+ + Nicotinamide adenine dinucleotide phosphate reduced + 6 O2 + Tetradecenoyl CoA n C141CoA → 7 Acetyl CoA + 5 H + 6 Hydrogen peroxide + 6 Nicotinamide adenine dinucleotide reduced + NADP+ | peroxisome | - | (ECI1 [YLR284C] and FOX2 [YKR009C] and POT1 [YIL160C] and POX1 [YGL205W] and SPS19 [YNL202W]) or (DCI1 [YOR180C] and FOX2 [YKR009C] and POT1 [YIL160C] and POX1 [YGL205W] and SPS19 [YNL202W]) or (DCI1 [YOR180C] and ECI1 [YLR284C] and FOX2 [YKR009C] and POT1 [YIL160C] and POX1 [YGL205W] and SPS19 [YNL202W]) | -
Fatty acid oxidation | 6 CoA + 6 H2O + 6 NAD+ + 5 O2 + Tetradecenoyl CoA n C141CoA → 7 Acetyl CoA + 6 H + 5 Hydrogen peroxide + 6 Nicotinamide adenine dinucleotide reduced | peroxisome | - | (ECI1 [YLR284C] and FOX2 [YKR009C] and POT1 [YIL160C] and POX1 [YGL205W]) or (DCI1 [YOR180C] and FOX2 [YKR009C] and POT1 [YIL160C] and POX1 [YGL205W]) | -
Fatty acid oxidation | 7 CoA + 7 H2O + Hexadecenoyl CoA n C161CoA + 7 NAD+ + Nicotinamide adenine dinucleotide phosphate reduced + 7 O2 → 8 Acetyl CoA + 6 H + 7 Hydrogen peroxide + 7 Nicotinamide adenine dinucleotide reduced + NADP+ | peroxisome | - | (ECI1 [YLR284C] and FOX2 [YKR009C] and POT1 [YIL160C] and POX1 [YGL205W] and SPS19 [YNL202W]) or (DCI1 [YOR180C] and FOX2 [YKR009C] and POT1 [YIL160C] and POX1 [YGL205W] and SPS19 [YNL202W]) or (DCI1 [YOR180C] and ECI1 [YLR284C] and FOX2 [YKR009C] and POT1 [YIL160C] and POX1 [YGL205W] and SPS19 [YNL202W]) | -
Fatty acid oxidation | 7 CoA + 7 H2O + Hexadecenoyl CoA n C161CoA + 7 NAD+ + 6 O2 → 8 Acetyl CoA + 7 H + 6 Hydrogen peroxide + 7 Nicotinamide adenine dinucleotide reduced | peroxisome | - | (ECI1 [YLR284C] and FOX2 [YKR009C] and POT1 [YIL160C] and POX1 [YGL205W]) or (DCI1 [YOR180C] and FOX2 [YKR009C] and POT1 [YIL160C] and POX1 [YGL205W]) | -
Fatty acid oxidation | 8 CoA + 8 H2O + 8 NAD+ + Nicotinamide adenine dinucleotide phosphate reduced + 8 O2 + Octadecenoyl CoA n C181CoA → 9 Acetyl CoA + 7 H + 8 Hydrogen peroxide + 8 Nicotinamide adenine dinucleotide reduced + NADP+ | peroxisome | - | (ECI1 [YLR284C] and FOX2 [YKR009C] and POT1 [YIL160C] and POX1 [YGL205W] and SPS19 [YNL202W]) or (DCI1 [YOR180C] and FOX2 [YKR009C] and POT1 [YIL160C] and POX1 [YGL205W] and SPS19 [YNL202W]) or (DCI1 [YOR180C] and ECI1 [YLR284C] and FOX2 [YKR009C] and POT1 [YIL160C] and POX1 [YGL205W] and SPS19 [YNL202W]) | -
Fatty acid oxidation | 8 CoA + 8 H2O + 8 NAD+ + 7 O2 + Octadecenoyl CoA n C181CoA → 9 Acetyl CoA + 8 H + 7 Hydrogen peroxide + 8 Nicotinamide adenine dinucleotide reduced | peroxisome | - | (ECI1 [YLR284C] and FOX2 [YKR009C] and POT1 [YIL160C] and POX1 [YGL205W]) or (DCI1 [YOR180C] and FOX2 [YKR009C] and POT1 [YIL160C] and POX1 [YGL205W]) | -
Fatty acid oxidation | 8 CoA + 8 H2O + 8 NAD+ + 2 Nicotinamide adenine dinucleotide phosphate reduced + 8 O2 + Octadecynoyl CoA n C182CoA → 9 Acetyl CoA + 6 H + 8 Hydrogen peroxide + 8 Nicotinamide adenine dinucleotide reduced + 2 NADP+ | peroxisome | - | (DCI1 [YOR180C] and FOX2 [YKR009C] and POT1 [YIL160C] and POX1 [YGL205W] and SPS19 [YNL202W]) or (ECI1 [YLR284C] and FOX2 [YKR009C] and POT1 [YIL160C] and POX1 [YGL205W] and SPS19 [YNL202W]) or (DCI1 [YOR180C] and ECI1 [YLR284C] and FOX2 [YKR009C] and POT1 [YIL160C] and POX1 [YGL205W] and SPS19 [YNL202W]) | -
Fatty acid oxidation | 8 CoA + 8 H2O + 8 NAD+ + Nicotinamide adenine dinucleotide phosphate reduced + 7 O2 + Octadecynoyl CoA n C182CoA → 9 Acetyl CoA + 7 H + 7 Hydrogen peroxide + 8 Nicotinamide adenine dinucleotide reduced + NADP+ | peroxisome | - | (ECI1 [YLR284C] and FOX2 [YKR009C] and POT1 [YIL160C] and POX1 [YGL205W] and SPS19 [YNL202W]) or (DCI1 [YOR180C] and FOX2 [YKR009C] and POT1 [YIL160C] and POX1 [YGL205W] and SPS19 [YNL202W]) | -
Fatty acid oxidation | 8 CoA + 8 H2O + 8 NAD+ + 6 O2 + Octadecynoyl CoA n C182CoA → 9 Acetyl CoA + 8 H + 6 Hydrogen peroxide + 8 Nicotinamide adenine dinucleotide reduced | peroxisome | - | (ECI1 [YLR284C] and FOX2 [YKR009C] and POT1 [YIL160C] and POX1 [YGL205W]) or (DCI1 [YOR180C] and FOX2 [YKR009C] and POT1 [YIL160C] and POX1 [YGL205W]) | -
3 hydroxyacyl CoA dehydrogenase 3 oxodecanoyl CoA peroxisomal | 3 Oxodecanoyl CoA + H + Nicotinamide adenine dinucleotide reduced ⇌ S 3 Hydroxydecanoyl CoA + NAD+ | peroxisome | 1.1.1.35 | FOX2 [YKR009C] | -
3 hydroxyacyl CoA dehydrogenase 3 oxodecanoyl CoA peroxisomal | 3 Oxododecanoyl CoA + H + Nicotinamide adenine dinucleotide reduced ⇌ S 3 Hydroxydodecanoyl CoA + NAD+ | peroxisome | 1.1.1.35 | FOX2 [YKR009C] | -
3 Hydroxyacyl CoA dehydrogenase 3 oxotetradecanoyl CoA peroxisomal | 3 Oxotetradecanoyl CoA + H + Nicotinamide adenine dinucleotide reduced ⇌ S 3 Hydroxytetradecanoyl CoA + NAD+ | peroxisome | 1.1.1.35 | FOX2 [YKR009C] | -
3 hydroxyacyl CoA dehydrogenase 3 oxohexadecanoyl CoA peroxisomal | 3 Oxohexadecanoyl CoA + H + Nicotinamide adenine dinucleotide reduced ⇌ S 3 Hydroxyhexadecanoyl CoA + NAD+ | peroxisome | 1.1.1.35 | FOX2 [YKR009C] | -
3 hydroxyacyl CoA dehydrogenase 3 oxooctadecanoyl CoA peroxisomal | 3 Oxooctadecanoyl CoA + H + Nicotinamide adenine dinucleotide reduced ⇌ S 3 Hydroxyoctadecanoyl CoA + NAD+ | peroxisome | 1.1.1.35 | FOX2 [YKR009C] | -

Genes: POT1, POX1, FOX2, ECI1, SPS19, DCI1, TES1